MNXR180360: Sulfur:oxygen oxidoreductase

Reaction: hydrogen sulfide + O2 + H2O = sulfite
Not balanced or not checked.
Compounds:
- hydrogen sulfide (MNXM1366460; chebi:29919), HS, charge -1, SMILES [H][S-]
- O2 (MNXM735438; chebi:15379), O2, charge 0, SMILES O=O
- H2O (WATER; mnx:WATER), H2O, charge 0, SMILES [H]O[H]
- sulfite (MNXM726339; chebi:17359), O3S, charge -2, SMILES O=S([O-])[O-]
EC numbers: 1.13.11.18 (persulfide dioxygenase)

The same reaction in each source database:
- ModelSEED rxn33681 (Sulfur:oxygen oxidoreductase; rxn601_p): H2O + O2 + H2S = 2 H+ + Sulfite
